Receptor: DLG1
Organism: Homo sapiens
Protein name: MAGUK scaffold protein DLG1

Ligands in cell-cell communication lists:
1. CADM1 (Cell adhesion molecule 1): listed by NicheNet v1; predicted
2. DSC2 (Desmocollin-2): listed by NicheNet v1; predicted
3. DSG2 (Desmoglein-2): listed by NicheNet v1; predicted
4. JAG2 (Protein jagged-2): listed by NicheNet v1; predicted
5. PCDH7 (Protocadherin-7): listed by NicheNet v1; predicted
6. TGFA (Protransforming growth factor alpha): listed by NicheNet v1; predicted
7. WNT3 (Proto-oncogene Wnt-3): listed by NicheNet v1; predicted
8. WNT3A (Protein Wnt-3a): listed by NicheNet v1; predicted